Organism: Xanthomonas campestris pv. campestris (strain ATCC 33913 / DSM 3586 / NCPPB 528 / LMG 568 / P 25)

Sub-pathway: dimethylallyl diphosphate from (2E)-4-hydroxy-3-methylbutenyl diphosphate
Step 1 of 1: 4-hydroxy-3-methylbut-2-enyl diphosphate reductase, gene ispH (XCC1157), UniProt Q8PBG4, EC 1.17.7.4
  isopentenyl diphosphate + 2 oxidized [2Fe-2S]-[ferredoxin] + H2O = (2E)-4-hydroxy-3-methylbut-2-enyl diphosphate + 2 reduced [2Fe-2S]-[ferredoxin] + 2 H(+) [RHEA:24488]
  dimethylallyl diphosphate + 2 oxidized [2Fe-2S]-[ferredoxin] + H2O = (2E)-4-hydroxy-3-methylbut-2-enyl diphosphate + 2 reduced [2Fe-2S]-[ferredoxin] + 2 H(+) [RHEA:24825]
  Cofactors: [4Fe-4S] cluster
  Function: Catalyzes the conversion of 1-hydroxy-2-methyl-2-(E)-butenyl 4-diphosphate (HMBPP) into a mixture of isopentenyl diphosphate (IPP) and dimethylallyl diphosphate (DMAPP). Acts in the terminal step of the DOXP/MEP pathway for isoprenoid precursor biosynthesis.
  Evidence for the pathway: by sequence model

Pathway: dimethylallyl diphosphate biosynthesis (isoprenoid biosynthesis) in Xanthomonas campestris pv. campestris (strain ATCC 33913 / DSM 3586 / NCPPB 528 / LMG 568 / P 25).
